MNXR97256: Stearoyl-CoA desaturase (delta-15 desaturase)

Reaction: Linoleoyl-ACP (n-C18 2ACP) (MNXM146580) + 2 a reduced ferredoxin [iron-sulfur] cluster (MNXM169) + O2 (MNXM735438) = A-lineloyl-ACP (n-C18 3ACP) (MNXM147025) + 2 an oxidized ferredoxin [iron-sulfur] cluster (MNXM178) + 2 H2O (WATER)
Not balanced or not checked.
Compounds:
- Linoleoyl-ACP (n-C18 2ACP) (MNXM146580; biggM:octe_9_12_ACP)
- a reduced ferredoxin [iron-sulfur] cluster (MNXM169; metacycM:Reduced-ferredoxins), Fe2S2*8, charge 1, SMILES [*][*][Fe+2]1([*][*])[S-2][Fe+3]([*][*])([*][*])[S-2]1
- O2 (MNXM735438; chebi:15379), O2, charge 0, SMILES O=O
- A-lineloyl-ACP (n-C18 3ACP) (MNXM147025; biggM:octe_9_12_15_ACP)
- an oxidized ferredoxin [iron-sulfur] cluster (MNXM178; metacycM:Oxidized-ferredoxins), Fe2S2*8, charge 2, SMILES [*][*][Fe+3]1([*][*])[S-2][Fe+3]([*][*])([*][*])[S-2]1
- H2O (WATER; mnx:WATER), H2O, charge 0, SMILES [H]O[H]

The same reaction in each source database:
- BiGG DES_15 (Stearoyl-CoA desaturase (delta-15 desaturase)): 2 H2O H2O + 2 Oxidized ferredoxin + A-lineloyl-ACP (n-C18 3ACP) = 2 H+ + O2 O2 + 2 Reduced ferredoxin + Linoleoyl-ACP (n-C18 2ACP)
